natR regulon
Bacillus subtilis 168, SubtiWiki

two-component response regulator

Regulator gene: two-component response regulator [NatK]
Locus: BSU_02740

Activated targets (2):
Operon natA-natB
  - natA (BSU_02750), Na+ ABC transporter (export) (ATP-binding protein)
  - natB (BSU_02760), Na+ ABC transporter (export) (membrane protein)
